Caption: The schematic diagram illustrates ATPR‐induced acute myeloid leukaemia cells differentiation and cycle arrest by blockade of E2A/c‐Myc/P53 pathway. ATPR induces cell differentiation and cycle arrest in vitro and in vivo by inhibiting the expression of E2A/c‐Myc and activating the P53 pathway
Paper: The role of E2A in ATPR‐induced cell differentiation and cycle arrest in acute myeloid leukaemia cells. Meiju Zhang, et al. J Cell Mol Med. 2022 Feb;26(4):1128-1143. PMC8831953, F8
Pathway figure: E2A in ATPR‐induced cell differentiation and cycle arrest in acute myeloid leukaemia cells
